Transport, extracellular in an organism that the file does not name
Subsystem of OptFlux repository model iLB1027, a genome-scale metabolic model of an organism that the file does not name. It holds 57 reactions and 29 genes.
The model file names no subsystems; reactions are grouped by the subsystem or pathway that their identifiers have in BiGG, VMH, KEGG or MetaCyc, so a group may be only a fragment of its pathway.

1. NADP Transport from cytosol to peroxisome (NADPt_x)
   NADP+ [cytoplasm] => NADP+ [peroxisome]

2. Amino acid transporter (Gln-L), mitochondrial (GLNt_m)
   L-Glutamine [mitochondrion] + H+ [mitochondrion] <=> H+ [cytoplasm] + L-Glutamine [cytoplasm]
   Genes: G_307217 or G_305002

3. Amino acid transporter (Gln-L), chloroplast (GLNt_h)
   L-Glutamine [chloroplast] + H+ [chloroplast] <=> H+ [cytoplasm] + L-Glutamine [cytoplasm]
   Genes: G_307217 or G_305002

4. Urea transporter, extracellular (UREAt_e)
   Urea [extracellular space] + Sodium cation [extracellular space] => Sodium cation [cytoplasm] + Urea [cytoplasm]
   Genes: G_312031 or G_310213

5. Sodium-driven chloride bicarbonate exchanger (NAHCO3CLt_e)
   Bicarbonate [extracellular space] + Sodium cation [extracellular space] + Chloride [cytoplasm] <=> Chloride [extracellular space] + Bicarbonate [cytoplasm] + Sodium cation [cytoplasm]
   Genes: ((G_310038 or G_308220) or G_300035) or G_301443

6. Chloride:proton antiporter (2:1) (CLt_e)
   H+ [cytoplasm] + Chloride [extracellular space] <=> H+ [extracellular space] + Chloride [cytoplasm]
   Genes: G_306073

7. Urea active transporter, mitochondrial (UREAt_m)
   Sodium cation [cytoplasm] + Urea [cytoplasm] <=> Urea [mitochondrion] + Sodium cation [mitochondrion]
   Genes: G_300918

8. 2-Oxobutanoate transport, mitochondria (2OBUTt_m)
   2-Oxobutanoate [cytoplasm] <=> 2-Oxobutanoate [mitochondrion]

9. S-adenosyl methionine transport from the cytosol to the mitochondria (AMETt_m)
   S-Adenosyl-L-methionine [cytoplasm] => S-Adenosyl-L-methionine [mitochondrion]
   Genes: G_311074

10. Ethanol transport (ETOHt_c)
   Ethanol [extracellular space] <=> Ethanol [cytoplasm]

11. Glycolate transport (GLYCLTt_c)
   Glycolate [chloroplast] => Glycolate [cytoplasm]

12. Glycolate transport, peroxisomal (GLYCLTt_x)
   Glycolate [cytoplasm] => Glycolate [peroxisome]
   Genes: G_306974

13. Glycolate permease (GLYCLTt_e)
   Glycolate [cytoplasm] => Glycolate [extracellular space]

14. Glycolate transport, mitochondrial (GLYCLTt_m)
   Glycolate [cytoplasm] => Glycolate [mitochondrion]

15. Homgentisate transport between plastid and cytosol (HGENTISt_h)
   Homogentisate [cytoplasm] <=> Homogentisate [chloroplast]

16. Glyoxylate transport from cytosol to the peroxisome (GLXt_x)
   Glyoxylate [cytoplasm] => Glyoxylate [peroxisome]
   Genes: G_306974

17. O2 transport, extracellular (O2t_e)
   Oxygen [extracellular space] <=> Oxygen [cytoplasm]

18. O2 transport, chloroplast (O2t_h)
   Oxygen [cytoplasm] <=> Oxygen [chloroplast]

19. O2 transport, mitochondria (O2t_m)
   Oxygen [cytoplasm] <=> Oxygen [mitochondrion]

20. O2 transport, thylakoid (O2t_u)
   Oxygen [chloroplast] <=> Oxygen [thylakoid lumen]

21. O2 transport, peroxisome (O2t_x)
   Oxygen [cytoplasm] <=> Oxygen [peroxisome]

22. 3-Methyl-2-oxopentanoate transport, mitochondria (3MOPt_m)
   (S)-3-Methyl-2-oxopentanoic acid [cytoplasm] <=> (S)-3-Methyl-2-oxopentanoic acid [mitochondrion]

23. Adenine transport from mitochondria to the cytosol (ADEt_m)
   Adenine [mitochondrion] => Adenine [cytoplasm]

24. Hydrogen transport, peroxisome (Ht_x)
   H+ [cytoplasm] <=> H+ [peroxisome]

25. AMP transport, peroxisome (AMPt_x)
   AMP [cytoplasm] <=> AMP [peroxisome]
   Genes: G_306974

26. Thiocyanate transport, mitochondria (TCYNTt_m)
   Thiocyanate [mitochondrion] <=> Thiocyanate [cytoplasm]

27. Thiocyanate transport (TCYNTt_c)
   Thiocyanate [extracellular space] <=> Thiocyanate [cytoplasm]

28. Acetaldehyde transport from the cytosol to the mitochondria (ACALDt_m)
   Acetaldehyde [cytoplasm] <=> Acetaldehyde [mitochondrion]

29. AMP transport, chloroplast (AMPt_h)
   AMP [cytoplasm] <=> AMP [chloroplast]

30. Photon transport, extracellular (PHOt_e)
   Photon [extracellular space] => Photon [cytoplasm]

31. Cyanide transport (CYANt_c)
   Cyanide ion [extracellular space] <=> Cyanide ion [cytoplasm]

32. Cyanide transport from the cytosol to the mitochondria (CYANt_m)
   Cyanide ion [cytoplasm] => Cyanide ion [mitochondrion]

33. Ferrous iron uptake (GTP-dependent) (FE2GTPabc_e)
   Fe2+ [extracellular space] + GTP [cytoplasm] + H2O [cytoplasm] => H+ [cytoplasm] + Fe2+ [cytoplasm] + Phosphate [cytoplasm] + GDP [cytoplasm]

34. Ferrous iron transport, chloroplast (FE2t_h)
   Fe2+ [cytoplasm] => Fe2+ [chloroplast]
   Genes: ((G_304610 or G_304623) or G_306679) or G_307846

35. Ammonia transport, mitochondria (NH4t_m)
   H+ [cytoplasm] + NH4+ [cytoplasm] <=> NH4+ [mitochondrion] + H+ [mitochondrion]

36. Ammonia transport, chloroplast (NH4t_h)
   H+ [cytoplasm] + NH4+ [cytoplasm] <=> NH4+ [chloroplast] + H+ [chloroplast]

37. Ammonia transport, extracellular (NH4t_e)
   NH4+ [cytoplasm] <=> NH4+ [extracellular space]

38. Sulfate transport, extracellular (SO4t_e)
   Sulfate [cytoplasm] + 2 H+ [cytoplasm] <=> Sulfate [extracellular space] + 2 H+ [extracellular space]
   Genes: G_302637

39. Phosphate/Na+ symport (PINAt_h)
   2 Sodium cation [chloroplast] + Phosphate [chloroplast] => 2 Sodium cation [cytoplasm] + Phosphate [cytoplasm]
   Genes: G_307364

40. CO transport via diffusion, extracellular (COt_e)
   Carbon monoxide [cytoplasm] => Carbon monoxide [extracellular space]

41. H2O transport, peroxisome (H2Ot_x)
   H2O [cytoplasm] <=> H2O [peroxisome]

42. H2O transport, thylakoid (H2Ot_u)
   H2O [chloroplast] <=> H2O [thylakoid lumen]

43. H2O transport, mitochondria (H2Ot_m)
   H2O [cytoplasm] <=> H2O [mitochondrion]

44. H2O transport, chloroplast (H2Ot_h)
   H2O [cytoplasm] <=> H2O [chloroplast]

45. Amino acid transporter (Trp-L), chloroplast (TRPt_h)
   H+ [chloroplast] + L-Tryptophan [chloroplast] <=> H+ [cytoplasm] + L-Tryptophan [cytoplasm]
   Genes: G_307217 or G_305002

46. H2O transport, extracellular (H2Ot_e)
   H2O [extracellular space] <=> H2O [cytoplasm]

47. 5-Formyltetrahydrofolate uptake carrier, mitochondria (5FTHFt_m)
   H+ [cytoplasm] + 5-Formyltetrahydrofolate [cytoplasm] <=> 5-Formyltetrahydrofolate [mitochondrion] + H+ [mitochondrion]

48. CO2 diffusion, peroxisome (CO2t_x)
   CO2 [peroxisome] <=> CO2 [cytoplasm]

49. CO2 diffusion, mitochondrial (CO2t_m)
   CO2 [cytoplasm] <=> CO2 [mitochondrion]

50. CO2 diffusion, chloroplast (CO2t_h)
   CO2 [cytoplasm] <=> CO2 [chloroplast]

51. CO2 diffusion, extracellular (CO2t_e)
   CO2 [extracellular space] <=> CO2 [cytoplasm]

52. Amino acid transporter (Tyr-L), mitochondrial (TYRt_m)
   L-Tyrosine [mitochondrion] + H+ [mitochondrion] <=> H+ [cytoplasm] + L-Tyrosine [cytoplasm]
   Genes: (G_307217 or G_305002) or G_306305

53. Amino acid transporter (Tyr-L), chloroplast (TYRt_h)
   L-Tyrosine [chloroplast] + H+ [chloroplast] <=> H+ [cytoplasm] + L-Tyrosine [cytoplasm]
   Genes: (G_307217 or G_305002) or G_306305

54. Proto-heme transport from cytosol to the chloroplast (PHEMEt_h)
   Heme [chloroplast] => Heme [cytoplasm]

55. Malate shuttle (MALt_x)
   L-Malate [peroxisome] <=> L-Malate [cytoplasm]
   Genes: G_306974

56. ATP driven proton pump (ATPS_c), EC 3.6.1.15, 3.6.1.3, 3.6.1.5
   ATP [cytoplasm] + H2O [cytoplasm] => ADP [cytoplasm] + H+ [extracellular space] + Phosphate [cytoplasm]
   Genes: G_310108 or G_310232

57. F0F1-ATP synthase Complex V (ATPS_m), EC 3.6.1.15, 3.6.1.3, 3.6.1.5
   Phosphate [mitochondrion] + 4 H+ [cytoplasm] + ADP [mitochondrion] <=> ATP [mitochondrion] + H2O [mitochondrion] + 3 H+ [mitochondrion]
   Genes: ((((((G_302505 and G_309530) and G_304997) and G_301321) and G_303331) and G_500184) and G_500215) and G_307698